Drug: Momfluorothrin (JAN)
KEGG drug D10686

Properties
- Formula: C19H19F4NO3
- Exact mass: 385.1301
- Mol weight: 385.35

Efficacy
- Insecticide

Comment
- Pyrethroid (pyrethrin derivative)

Cross-references
- CAS: 609346-29-4
- PubChem: 254741647
